Data on one enzyme class from the literature (BRENDA) (part 8 of 17)
Reaction: stearoyl-CoA + 2 ferrocytochrome b5 + O2 + 2 H+ = oleoyl-CoA + 2 ferricytochrome b5 + 2 H2O

IC50 (continued):
- 0.000008 mM for 3-(2-hydroxyethoxy)-4-methoxy-N-[5-[3-(trifluoromethyl)benzyl]-1,3,4-thiadiazol-2-yl]benzamide (in 100 mM sodium phosphate, pH 7.4, at 37°C); Homo sapiens [Uto 2009b]
- 0.000008 mM for 3-[4-[2-(trifluoromethyl)phenoxy]piperidin-1-yl]-1,2-oxazole-5-carboxamide (rat liver microsomal enzyme assay, pH not specified in the publication, temperature not specified in the publication); Rattus norvegicus [Ramtohul 2010]
- 0.000008 mM for 4-(2-chlorophenoxy)-N-[3-(3-methyl-1,2,4-oxadiazol-5-yl)phenyl]piperidine-1-carboxamide; Mus musculus [Xin 2008]
- 0.000008 mM for 4-(2-chlorophenoxy)-N-[3-(ethylcarbamoyl)phenyl]piperidine-1-carboxamide; Mus musculus [Xin 2008]
- 0.000008 mM for 4-(acetylamino)-3-(2-hydroxyethoxy)-N-[5-[3-(trifluoromethyl)benzyl]-1,3-thiazol-2-yl]benzamide (in 100 mM sodium phosphate, pH 7.4, at 37°C); Mus musculus [Uto 2009b]
- 0.000008 mM for 4-methyl-2-(5-oxo-1-((5-(trifluoromethyl)furan-2-yl)methyl)-1H-1,2,4-triazol-4(5H)-yl)-N-(pyridin-3-ylmethyl)thiazole-5-carboxamide (pH and temperature not specified in the publication); Homo sapiens [Sun 2015]
- 0.000008 mM for 5-methyl-2-[4-[2-(trifluoromethyl)phenoxy]piperidin-1-yl][1,3]thiazolo[4,5-d]pyrimidin-7(6H)-one (pH and temperature not specified in the publication); Rattus norvegicus [Ramtohul 2011]
- 0.000008 mM for N-[5-[4-fluoro-3-(trifluoromethyl)benzyl]-1,3-thiazol-2-yl]-3-(2-hydroxyethoxy)-4-methoxybenzamide (in 100 mM sodium phosphate, pH 7.4, at 37°C); Homo sapiens [Uto 2009a]
- 0.0000086 mM for N-(2-[7-[(3,4-dichlorobenzyl)amino]-3-(4-methoxyphenyl)-2-oxoquinoxalin-1(2H)-yl]ethyl)acetamide; Homo sapiens [Koltun 2009a, Koltun 2009c]
- 0.000009 mM for (5-[6-[4-(6-fluoro-2,3-dihydro-1H-indol-1-yl)piperidin-1-yl]pyridazin-3-yl]pyridin-2-yl)methanol (pH and temperature not specified in the publication); Rattus norvegicus [Yang 2014]
- 0.000009 mM for 2-(1-(2-(4-fluorophenoxy)ethyl)-5-oxo-1H-1,2,4-triazol-4(5H)-yl)-4-methyl-N-(pyridin-3-ylmethyl)thiazole-5-carboxamide (pH and temperature not specified in the publication); Homo sapiens [Sun 2015]
- 0.000009 mM for 2-(1-(4-fluorobenzyl)-5-oxo-1H-1,2,4-triazol-4(5H)-yl)-4-methyl-N-((3-methyl-1H-pyrazol-5-yl)methyl)-thiazole-5-carboxamide (pH and temperature not specified in the publication); Mus musculus [Sun 2015]
- 0.000009 mM for 2-(1-(4-fluorobenzyl)-5-oxo-1H-1,2,4-triazol-4(5H)-yl)-4-methyl-N-(thiazol-2-ylmethyl)thiazole-5-carboxamide (pH and temperature not specified in the publication); Homo sapiens [Sun 2015]
- 0.000009 mM for 3-(5-methyl-1,3,4-oxadiazol-2-yl)-6-[3-[2-(trifluoromethyl)phenoxy]azetidin-1-yl]pyridazine (HepG2 whole cell assay, pH not specified in the publication, temperature not specified in the publication); Homo sapiens [Isabel 2011]
- 0.000009 mM for 6-methoxy-N-[5-[3-(trifluoromethyl)benzyl]-1,3-thiazol-2-yl]naphthalene-2-carboxamide (in 100 mM sodium phosphate, pH 7.4, at 37°C); Homo sapiens [Uto 2009a]
- 0.000009 mM for N-(2-phenylethyl)-6-(4-[[2-(trifluoromethyl)phenyl]carbonyl]piperazin-1-yl)pyridazine-3-carboxamide; Homo sapiens [Uto 2010]
- 0.000009 mM for N-[2-(2-fluorophenyl)-2-hydroxyethyl]-6-[4-[(2-methylphenyl)carbonyl]piperidin-1-yl]pyridazine-3-carboxamide; Mus musculus [Uto 2010]
- 0.000009 mM for N-[5-(2,5-dichlorobenzyl)-1,3-thiazol-2-yl]-3-(2-hydroxyethoxy)-4-methoxybenzamide (in 100 mM sodium phosphate, pH 7.4, at 37°C); Mus musculus [Uto 2009a]
- 0.000009 mM for N-[5-(3-chlorobenzyl)-1,3-thiazol-2-yl]-3-(2-hydroxyethoxy)-4-methoxybenzamide (in 100 mM sodium phosphate, pH 7.4, at 37°C); Homo sapiens [Uto 2009a]
- 0.00001 mM for 2-[4-[2-(trifluoromethyl)phenoxy]piperidin-1-yl]-1,3-thiazole-5-carboxamide (HepG2 whole cell assay, pH not specified in the publication, temperature not specified in the publication); Homo sapiens [Ramtohul 2010]
- 0.00001 mM for 2-[4-[2-(trifluoromethyl)phenoxy]piperidin-1-yl]-9H-purine (pH and temperature not specified in the publication); Rattus norvegicus [Ramtohul 2011]
- 0.00001 mM for 3-(2-hydroxyethoxy)-4-methoxy-N-[5-[3-(trifluoromethyl)benzyl]-1,3,4-thiadiazol-2-yl]benzamide (in 100 mM sodium phosphate, pH 7.4, at 37°C); Mus musculus [Uto 2009b]
- 0.00001 mM for 3-(3-benzyl-1,2,4-oxadiazol-5-yl)-6-(4-phenoxypiperidin-1-yl)pyridazine (pH 7.5); Mus musculus [Liu 2007]
- 0.00001 mM for 3-[4-(2-chlorophenoxy)piperidin-1-yl]-6-(1H-pyrrol-1-yl)pyridazine (pH 7.5); Mus musculus [Liu 2007]
- 0.00001 mM for 3-[4-(2-chlorophenoxy)piperidin-1-yl]-6-(5-methyl-1,2,4-oxadiazol-3-yl)pyridazine (pH 7.5); Mus musculus [Liu 2007]
- 0.00001 mM for 4-(2-chlorophenoxy)-N-[3-(1H-imidazol-2-yl)phenyl]piperidine-1-carboxamide; Mus musculus [Xin 2008]
- 0.00001 mM for 4-(2-hydroxyethoxy)-3-methoxy-N-[5-[3-(trifluoromethyl)benzyl]-1,3-thiazol-2-yl]benzamide (in 100 mM sodium phosphate, pH 7.4, at 37°C); Homo sapiens [Uto 2009a]
- 0.00001 mM for 6-[4-[2-(trifluoromethyl)phenoxy]piperidin-1-yl]-9H-purine (pH and temperature not specified in the publication); Rattus norvegicus [Ramtohul 2011]
- 0.00001 mM for N-(2-hydroxy-2-phenylethyl)-6-(4-[[2-(trifluoromethoxy)phenyl]carbonyl]piperidin-1-yl)pyridazine-3-carboxamide; Homo sapiens [Uto 2010]
- 0.00001 mM for N-(3-carbamoylphenyl)-4-(2-chlorophenoxy)piperidine-1-carboxamide; Mus musculus [Xin 2008]
- 0.000011 mM for (1-[6-[4-(6-fluoro-2,3-dihydro-1H-indol-1-yl)piperidin-1-yl]pyridazin-3-yl]-1H-imidazol-4-yl)methanol (pH and temperature not specified in the publication); Rattus norvegicus [Yang 2014]
- 0.000011 mM for 4-(acetylamino)-3-(2-hydroxyethoxy)-N-[5-[3-(trifluoromethyl)benzyl]-1,3-thiazol-2-yl]benzamide (in 100 mM sodium phosphate, pH 7.4, at 37°C); Homo sapiens [Uto 2009b]
- 0.000011 mM for 6-fluoro-1-[1-[6-(3-methyl-1,2,4-thiadiazol-5-yl)pyridazin-3-yl]piperidin-4-yl]-2,3-dihydro-1H-indole (pH and temperature not specified in the publication); Rattus norvegicus [Yang 2014]
- 0.000012 mM for 1-(1-[6-[1-(2-ethoxyethyl)-1H-pyrazol-4-yl]pyridazin-3-yl]piperidin-4-yl)-6-fluoro-2,3-dihydro-1H-indole (pH and temperature not specified in the publication); Rattus norvegicus [Yang 2014]
- 0.000012 mM for 2-(1-(4-fluorobenzyl)-5-oxo-1H-1,2,4-triazol-4(5H)-yl)-4-methyl-N-(oxazol-4-ylmethyl)thiazole-5-carboxamide (pH and temperature not specified in the publication); Mus musculus [Sun 2015]
- 0.000012 mM for 2-(1-(4-fluorobenzyl)-5-oxo-1H-1,2,4-triazol-4(5H)-yl)-4-methyl-N-(thiazol-2-ylmethyl)thiazole-5-carboxamide (pH and temperature not specified in the publication); Mus musculus [Sun 2015]
- 0.000012 mM for 2-[(3S)-3-[2-(trifluoromethyl)phenoxy]pyrrolidin-1-yl]-1,3-thiazole-5-carboxamide (rat liver microsomal enzyme assay, pH not specified in the publication, temperature not specified in the publication); Rattus norvegicus [Ramtohul 2010]
- 0.000012 mM for 3-(2-hydroxyethoxy)-4-morpholin-4-yl-N-[5-[3-(trifluoromethyl)benzyl]-1,3-thiazol-2-yl]benzamide (in 100 mM sodium phosphate, pH 7.4, at 37°C); Homo sapiens [Uto 2009b]
- 0.000012 mM for 3-(5-benzyl-1,3,4-oxadiazol-2-yl)-6-[4-(2-chlorophenoxy)piperidin-1-yl]pyridazine (pH 7.5); Mus musculus [Liu 2007]
- 0.000012 mM for 6-fluoro-1-[1-[6-(6-methoxypyridin-3-yl)pyridazin-3-yl]piperidin-4-yl]-2,3-dihydro-1H-indole (pH and temperature not specified in the publication); Rattus norvegicus [Yang 2014]
- 0.000012 mM for N-(2-[6-[(3,4-dichlorobenzyl)amino]-2,2-dimethyl-3-oxo-2,3-dihydro-4H-1,4-benzoxazin-4-yl]ethyl)-2-hydroxyacetamide; Rattus norvegicus [Koltun 2009c]
- 0.000013 mM for 6-[(3-chloro-4-fluorobenzyl)amino]-4-(4-oxopentyl)-2-pyridin-3-ylpyrido[2,3-b]pyrazin-3(4H)-one; Homo sapiens [Koltun 2009a]
- 0.000013 mM for 6-fluoro-1-[1-[6-(6-methylpyridin-3-yl)pyridazin-3-yl]piperidin-4-yl]-2,3-dihydro-1H-indole (pH and temperature not specified in the publication); Rattus norvegicus [Yang 2014]
- 0.000013 mM for [5-(6-[3-[2-(trifluoromethyl)phenoxy]azetidin-1-yl]pyridazin-3-yl)-1,3,4-oxadiazol-2-yl]methanol (HepG2 whole cell assay, pH not specified in the publication, temperature not specified in the publication); Homo sapiens [Isabel 2011]
- 0.000013 mM for N-[2-[2-oxo-3-pyridin-3-yl-7-[[3-(trifluoromethyl)benzyl]amino]quinoxalin-1(2H)-yl]ethyl]acetamide; Homo sapiens [Koltun 2009a]
- 0.000013 mM for N-[2-[3-(4-methoxyphenyl)-7-[(3-methylbenzyl)amino]-2-oxoquinoxalin-1(2H)-yl]ethyl]acetamide; Homo sapiens [Koltun 2009a]
- 0.000013 mM for N-[5-(3,4-dichlorobenzyl)-1,3-thiazol-2-yl]-3-(2-hydroxyethoxy)-4-methoxybenzamide (in 100 mM sodium phosphate, pH 7.4, at 37°C); Homo sapiens [Uto 2009a]
- 0.000013 mM for N-[5-(3,5-dichlorobenzyl)-1,3-thiazol-2-yl]-3-(2-hydroxyethoxy)-4-methoxybenzamide (in 100 mM sodium phosphate, pH 7.4, at 37°C); Homo sapiens [Uto 2009a]
- 0.000014 mM for 1-[5-(1,3-oxazol-2-yl)-1,3-thiazol-2-yl]-4-[2-(trifluoromethyl)phenoxy]piperidine (rat liver microsomal enzyme assay, pH not specified in the publication, temperature not specified in the publication); Rattus norvegicus [Ramtohul 2010]
- 0.000014 mM for 3-[4-(2-chloro-5-fluorophenoxy)piperidin-1-yl]-6-(1H-imidazol-1-yl)pyridazine (pH 7.5); Homo sapiens [Liu 2007]
- 0.000014 mM for 3-[4-[2-(trifluoromethyl)phenoxy]piperidin-1-yl]-1,2-oxazole-5-carboxamide (HepG2 whole cell assay, pH not specified in the publication, temperature not specified in the publication); Homo sapiens [Ramtohul 2010]
- 0.000014 mM for 4-methyl-2-(5-oxo-1-(4-(trifluoromethyl)benzyl)-1H-1,2,4-triazol-4(5H)-yl)-N-(pyridin-2-ylmethyl)thiazole-5-carboxamide (pH and temperature not specified in the publication); Mus musculus [Sun 2015]
- 0.000015 mM for 1-[5-(5-methyl-1,2,4-oxadiazol-3-yl)-1,3-thiazol-2-yl]-4-[2-(trifluoromethyl)phenoxy]piperidine (rat liver microsomal enzyme assay, pH not specified in the publication, temperature not specified in the publication); Rattus norvegicus [Ramtohul 2010]
- 0.000015 mM for 2-(1-(2-(4-fluorophenoxy)ethyl)-5-oxo-1H-1,2,4-triazol-4(5H)-yl)-4-methyl-N-(pyridin-3-ylmethyl)thiazole-5-carboxamide (pH and temperature not specified in the publication); Mus musculus [Sun 2015]
- 0.000015 mM for 2-(1-(4-fluorobenzyl)-5-oxo-1H-1,2,4-triazol-4(5H)-yl)-4-methyl-N-((5-methylpyrazin-2-yl)methyl)thiazole-5-carboxamide (pH and temperature not specified in the publication); Mus musculus [Sun 2015]
- 0.000015 mM for 2-(3'-chlorobiphenyl-4-yl)-6-(methylsulfonyl)-1H-benzimidazole (pH not specified in the publication, temperature not specified in the publication); Homo sapiens [Powell 2010]
- 0.000015 mM for 2-(4-[6-[4-(6-fluoro-2,3-dihydro-1H-indol-1-yl)piperidin-1-yl]pyridazin-3-yl]-1H-pyrazol-1-yl)-N-methylacetamide (pH and temperature not specified in the publication); Rattus norvegicus [Yang 2014]
- 0.000015 mM for 2-hydroxy-N-[2-[2-oxo-3-(trifluoromethyl)-7-[[3-(trifluoromethyl)benzyl]amino]quinoxalin-1(2H)-yl]ethyl]acetamide; Rattus norvegicus [Koltun 2009c]
- 0.000015 mM for 3-(2-hydroxyethoxy)-4-methoxy-N-[5-[3-(trifluoromethyl)benzyl]-1,3-thiazol-2-yl]benzamide (in 100 mM sodium phosphate, pH 7.4, at 37°C); Homo sapiens [Uto 2009a]
- 0.000015 mM for 4-(dimethylamino)-3-(2-hydroxyethoxy)-N-[5-[3-(trifluoromethyl)benzyl]-1,3-thiazol-2-yl]benzamide (in 100 mM sodium phosphate, pH 7.4, at 37°C); Homo sapiens [Uto 2009b]
- 0.000015 mM for 6-[(3,4-dichlorobenzyl)amino]-4-(4-oxopentyl)-2-pyridin-3-ylpyrido[2,3-b]pyrazin-3(4H)-one; Homo sapiens [Koltun 2009a]
- 0.000015 mM for N-(2-hydroxy-2-phenylethyl)-6-[4-[(2-methylphenyl)carbonyl]piperidin-1-yl]pyridazine-3-carboxamide; Homo sapiens [Uto 2010]
- 0.000016 mM for 1-[5-(1,2,4-oxadiazol-3-yl)-1,3-thiazol-2-yl]-4-[2-(trifluoromethyl)phenoxy]piperidine (HepG2 whole cell assay, pH not specified in the publication, temperature not specified in the publication); Homo sapiens [Ramtohul 2010]
- 0.000016 mM for 3,4-bis(2-hydroxyethoxy)-N-[5-[3-(trifluoromethyl)benzyl]-1,3-thiazol-2-yl]benzamide (in 100 mM sodium phosphate, pH 7.4, at 37°C); Homo sapiens [Uto 2009b]
- 0.000016 mM for 3-[6-[(3,4-dichlorobenzyl)amino]-2-(4-methoxyphenyl)-3-oxopyrido[2,3-b]pyrazin-4(3H)-yl]propanamide; Homo sapiens [Koltun 2009a]
- 0.000016 mM for 4-methyl-2-(5-oxo-1-(4-(trifluoromethyl)benzyl)-1H-1,2,4-triazol-4(5H)-yl)-N-(pyridin-3-ylmethyl)thiazole-5-carboxamide (pH and temperature not specified in the publication); Mus musculus [Sun 2015]
- 0.000016 mM for 5-(hydroxymethyl)-2-[4-[2-(trifluoromethyl)phenoxy]piperidin-1-yl][1,3]thiazolo[4,5-d]pyrimidin-7(6H)-one (pH and temperature not specified in the publication); Homo sapiens [Ramtohul 2011]
- 0.000016 mM for 6-fluoro-1-(1-[6-[6-(trifluoromethyl)pyridin-3-yl]pyridazin-3-yl]piperidin-4-yl)-2,3-dihydro-1H-indole (pH and temperature not specified in the publication); Rattus norvegicus [Yang 2014]
- 0.000016 mM for 6-fluoro-1-[1-[6-(4-methyl-1H-imidazol-1-yl)pyridazin-3-yl]piperidin-4-yl]-2,3-dihydro-1H-indole (pH and temperature not specified in the publication); Rattus norvegicus [Yang 2014]
- 0.000016 mM for N-[2-[6-[[4-fluoro-3-(trifluoromethyl)benzyl]amino]-2-(4-methoxyphenyl)-3-oxopyrido[2,3-b]pyrazin-4(3H)-yl]ethyl]acetamide; Homo sapiens [Koltun 2009a]
- 0.000017 mM for (1-[6-[4-(6-fluoro-2,3-dihydro-1H-indol-1-yl)piperidin-1-yl]pyridazin-3-yl]-1H-pyrazol-4-yl)methanol (pH and temperature not specified in the publication); Rattus norvegicus [Yang 2014]
- 0.000017 mM for 1-[1-[6-(1-ethyl-1H-pyrazol-4-yl)pyridazin-3-yl]piperidin-4-yl]-6-fluoro-2,3-dihydro-1H-indole (pH and temperature not specified in the publication); Rattus norvegicus [Yang 2014]
- 0.000017 mM for 3-[4-(2-chloro-5-fluorophenoxy)piperidin-1-yl]-6-(2-methyl-1H-imidazol-1-yl)pyridazine (pH 7.5); Homo sapiens [Liu 2007]
- 0.000017 mM for 5-[4-(2-bromo-5-fluorophenoxy)piperidin-1-yl][1,3]thiazolo[4,5-b]pyrazin-2-amine (pH and temperature not specified in the publication); Homo sapiens [Ramtohul 2011]
- 0.000017 mM for 5-[6-[4-(6-fluoro-2,3-dihydro-1H-indol-1-yl)piperidin-1-yl]pyridazin-3-yl]-N,N-dimethylpyridin-2-amine (pH and temperature not specified in the publication); Rattus norvegicus [Yang 2014]
- 0.000017 mM for N-[3-(methylcarbamoyl)phenyl]-4-(2-methylphenoxy)piperidine-1-carboxamide; Mus musculus [Xin 2008]
- 0.000017 mM for N-[5-(3-chloro-4-fluorobenzyl)-1,3-thiazol-2-yl]-3-(2-hydroxyethoxy)-4-methoxybenzamide (in 100 mM sodium phosphate, pH 7.4, at 37°C); Homo sapiens [Uto 2009a]
- 0.000018 mM for 4-(2-chloro-5-fluorophenoxy)-N-[3-(methylcarbamoyl)phenyl]piperidine-1-carboxamide; Homo sapiens [Xin 2008]
- 0.000018 mM for N-[2-[3-(4-methoxyphenyl)-7-[(3-methylbenzyl)amino]-2-oxoquinoxalin-1(2H)-yl]ethyl]acetamide; Rattus norvegicus [Koltun 2009a]
- 0.000019 mM for 2-(1-(3,5-difluorobenzyl)-5-oxo-1H-1,2,4-triazol-4(5H)-yl)-4-methyl-N-(pyridin-3-ylmethyl)thiazole-5-carboxamide (pH and temperature not specified in the publication); Mus musculus [Sun 2015]
- 0.000019 mM for 2-(1-(4-fluorobenzyl)-5-oxo-1H-1,2,4-triazol-4(5H)-yl)-4-methyl-N-((1-methyl-1H-pyrazol-4-yl)methyl)thiazole-5-carboxamide (pH and temperature not specified in the publication); Mus musculus [Sun 2015]
- 0.000019 mM for 2-[6-(2-fluorophenyl)pyridin-3-yl]-6-(methylsulfonyl)-1H-benzimidazole (pH not specified in the publication, temperature not specified in the publication); Homo sapiens [Powell 2010]
- 0.000019 mM for 3-[3-(2-bromo-5-fluorophenoxy)azetidin-1-yl]-6-(5-methyl-1,3,4-oxadiazol-2-yl)pyridazine (HepG2 whole cell assay, pH not specified in the publication, temperature not specified in the publication); Homo sapiens [Isabel 2011]
- 0.00002 mM for 2-(1-(4-fluorobenzyl)-5-oxo-1H-1,2,4-triazol-4(5H)-yl)-4-methyl-N-(pyridin-3-ylmethyl)thiazole-5-carboxamide (pH and temperature not specified in the publication); Mus musculus [Sun 2015]
- 0.00002 mM for 2-(1-[6-[4-(6-fluoro-2,3-dihydro-1H-indol-1-yl)piperidin-1-yl]pyridazin-3-yl]-1H-pyrazol-4-yl)ethanol (pH and temperature not specified in the publication); Rattus norvegicus [Yang 2014]
- 0.00002 mM for 2-(biphenyl-4-yl)-6-(methylsulfonyl)-1H-benzimidazole (pH not specified in the publication, temperature not specified in the publication); Rattus norvegicus [Powell 2010]
- 0.00002 mM for 3-[4-(2-chlorophenoxy)piperidin-1-yl]-6-(2-methyl-1H-imidazol-1-yl)pyridazine (pH 7.5); Mus musculus [Liu 2007]
- 0.00002 mM for 3-[4-(2-chlorophenoxy)piperidin-1-yl]-6-(3-methyl-1,2,4-oxadiazol-5-yl)pyridazine (pH 7.5); Mus musculus [Liu 2007]
- 0.00002 mM for 4-(3-chlorophenoxy)-N-[3-(methylcarbamoyl)phenyl]piperidine-1-carboxamide; Mus musculus [Xin 2008]
- 0.00002 mM for N-[2-[6-[[4-fluoro-3-(trifluoromethyl)benzyl]amino]-2-(4-methoxyphenyl)-3-oxopyrido[2,3-b]pyrazin-4(3H)-yl]ethyl]acetamide; Rattus norvegicus [Koltun 2009a]
- 0.000021 mM for 2-(3'-fluorobiphenyl-4-yl)-6-(methylsulfonyl)-1H-benzimidazole (pH not specified in the publication, temperature not specified in the publication); Rattus norvegicus [Powell 2010]
- 0.000021 mM for 3-(5-methyl-1,3,4-thiadiazol-2-yl)-6-[4-[2-(trifluoromethyl)phenoxy]piperidin-1-yl]pyridazine (HepG2 whole cell assay, pH not specified in the publication, temperature not specified in the publication); Homo sapiens [Isabel 2011]
- 0.000021 mM for 3-[3-(2-bromophenoxy)azetidin-1-yl]-6-(5-methyl-1,3,4-oxadiazol-2-yl)pyridazine (rat liver microsomal enzyme assay, pH not specified in the publication, temperature not specified in the publication); Rattus norvegicus [Isabel 2011]
- 0.000021 mM for 4-methyl-2-(5-oxo-1-(4,4,4-trifluorobutyl)-1H-1,2,4-triazol-4(5H)-yl)-N-(pyridin-3-ylmethyl)thiazole-5-carboxamide (pH and temperature not specified in the publication); Mus musculus [Sun 2015]
- 0.000021 mM for 6-fluoro-1-[1-[6-(4-methyl-1H-pyrazol-1-yl)pyridazin-3-yl]piperidin-4-yl]-2,3-dihydro-1H-indole (pH and temperature not specified in the publication); Rattus norvegicus [Yang 2014]
- 0.000021 mM for 7-[(3-chlorobenzyl)amino]-1-(4-oxopentyl)-3-(3-pyridin-4-ylphenyl)pyrido[3,4-b]pyrazin-2(1H)-one; Homo sapiens [Koltun 2009a]
- 0.000022 mM for (4-[6-[4-(6-fluoro-2,3-dihydro-1H-indol-1-yl)piperidin-1-yl]pyridazin-3-yl]phenyl)methanol (pH and temperature not specified in the publication); Rattus norvegicus [Yang 2014]
- 0.000022 mM for 2-(1-(4-fluorobenzyl)-5-oxo-1H-1,2,4-triazol-4(5H)-yl)-4-methyl-N-(oxazol-2-ylmethyl)thiazole-5-carboxamide (pH and temperature not specified in the publication); Mus musculus [Sun 2015]
- 0.000022 mM for 2-(1-(4-fluorobenzyl)-5-oxo-1H-1,2,4-triazol-4(5H)-yl)-4-methyl-N-(pyridin-2-ylmethyl)thiazole-5-carboxamide (pH and temperature not specified in the publication); Mus musculus [Sun 2015]
- 0.000022 mM for 2-(4-[6-[4-(6-fluoro-2,3-dihydro-1H-indol-1-yl)piperidin-1-yl]pyridazin-3-yl]-1H-pyrazol-1-yl)ethanol (pH and temperature not specified in the publication); Rattus norvegicus [Yang 2014]
- 0.000022 mM for 3,4-bis(2-hydroxyethoxy)-N-[5-[3-(trifluoromethyl)benzyl]-1,3-thiazol-2-yl]benzamide (in 100 mM sodium phosphate, pH 7.4, at 37°C); Mus musculus [Uto 2009b]
- 0.000022 mM for 3-[3-(2-iodophenoxy)azetidin-1-yl]-6-(5-methyl-1,3,4-oxadiazol-2-yl)pyridazine (HepG2 whole cell assay, pH not specified in the publication, temperature not specified in the publication); Homo sapiens [Isabel 2011]
- 0.000022 mM for 4-([6-[4-(2-fluorophenoxy)piperidin-1-yl]pyridazin-3-yl]ethynyl)phenol; Rattus norvegicus [Liu 2009]
- 0.000022 mM for 6-fluoro-1-[1-[6-(1-propyl-1H-pyrazol-4-yl)pyridazin-3-yl]piperidin-4-yl]-2,3-dihydro-1H-indole (pH and temperature not specified in the publication); Rattus norvegicus [Yang 2014]
- 0.000022 mM for N-[2-(2-fluorophenyl)-2-hydroxyethyl]-6-[4-[(2-methylphenyl)carbonyl]piperidin-1-yl]pyridazine-3-carboxamide; Homo sapiens [Uto 2010]
- 0.000022 mM for N-[5-(3-fluoro-4-methylbenzyl)-1,3-thiazol-2-yl]-3-(2-hydroxyethoxy)-4-methoxybenzamide (in 100 mM sodium phosphate, pH 7.4, at 37°C); Mus musculus [Uto 2009a]
- 0.000023 mM for 3-(1-(4-fluorobenzyl)-5-oxo-1H-1,2,4-triazol-4(5H)-yl)-N-(pyridin-2-ylmethyl)-1H-pyrazole-5-carboxamide (pH and temperature not specified in the publication); Mus musculus [Sun 2015]
- 0.000023 mM for 3-[3-(2-bromophenoxy)azetidin-1-yl]-6-(5-methyl-1,3,4-oxadiazol-2-yl)pyridazine (HepG2 whole cell assay, pH not specified in the publication, temperature not specified in the publication); Homo sapiens [Isabel 2011]
- 0.000023 mM for 6-fluoro-1-[1-[6-(1-methyl-1H-pyrazol-4-yl)pyridazin-3-yl]piperidin-4-yl]-1H-indole (pH and temperature not specified in the publication); Rattus norvegicus [Yang 2014]
- 0.000024 mM for 2-(1-(4-fluorobenzyl)-5-oxo-1H-1,2,4-triazol-4(5H)-yl)-4-methyl-N-((2-methylthiazol-5-yl)methyl)thiazole-5-carboxamide (pH and temperature not specified in the publication); Mus musculus [Sun 2015]
- 0.000024 mM for 2-(4-[[2-(trifluoromethyl)phenyl]sulfanyl]piperidin-1-yl)-1,3-thiazole-5-carboxamide (HepG2 whole cell assay, pH not specified in the publication, temperature not specified in the publication); Homo sapiens [Ramtohul 2010]
- 0.000024 mM for 2-(biphenyl-4-yl)-6-(methylsulfonyl)-1H-benzimidazole (pH not specified in the publication, temperature not specified in the publication); Homo sapiens [Powell 2010]
- 0.000025 mM for 2-(4'-fluorobiphenyl-4-yl)-6-(methylsulfonyl)-1H-benzimidazole (pH not specified in the publication, temperature not specified in the publication); Rattus norvegicus [Powell 2010]
- 0.000025 mM for N-[(2R)-2-hydroxy-2-phenylethyl]-6-(4-[[2-(trifluoromethyl)phenyl]carbonyl]piperazin-1-yl)pyridazine-3-carboxamide; Mus musculus, Homo sapiens [Uto 2010]
- 0.000025 mM for N-[2-[3-(4-methoxyphenyl)-2-oxo-7-([[4-(trifluoromethyl)pyridin-2-yl]methyl]amino)quinoxalin-1(2H)-yl]ethyl]acetamide; Rattus norvegicus [Koltun 2009a]
- 0.000026 mM for 3-(3-benzyl-1,2,4-oxadiazol-5-yl)-6-[4-(2-chlorophenoxy)piperidin-1-yl]pyridazine (pH 7.5); Mus musculus [Liu 2007]
- 0.000026 mM for 3-[4-(2-chloro-5-fluorophenoxy)piperidin-1-yl]-6-(5-methyl-1,3,4-oxadiazol-2-yl)pyridazine (pH 7.5); Homo sapiens [Liu 2007]
- 0.000026 mM for 4-(6-fluoro-2,3-dihydro-1H-indol-1-yl)-N-(4-methyl-1,3-thiazol-2-yl)piperidine-1-carboxamide (pH and temperature not specified in the publication); Rattus norvegicus [Yang 2014]
- 0.000026 mM for [5-(2-[3-[2-bromo-5-(trifluoromethyl)phenoxy]propoxy]-1,3-thiazol-5-yl)-2H-tetrazol-2-yl]acetic acid; Homo sapiens [Liu 2009]
- 0.000026 mM for N-(2-[7-[(3,4-dimethylbenzyl)amino]-3-(4-methoxyphenyl)-2-oxoquinoxalin-1(2H)-yl]ethyl)acetamide; Rattus norvegicus [Koltun 2009a]
- 0.000026 mM for N-[5-[3,5-bis(trifluoromethyl)benzyl]-1,3-thiazol-2-yl]-3-(2-hydroxyethoxy)-4-methoxybenzamide (in 100 mM sodium phosphate, pH 7.4, at 37°C); Homo sapiens [Uto 2009a]
- 0.000027 mM for 2-(1-(4-fluorobenzyl)-5-oxo-1H-1,2,4-triazol-4(5H)-yl)-4-methyl-N-((1-methyl-1H-imidazol-4-yl)methyl)thiazole-5-carboxamide (pH and temperature not specified in the publication); Mus musculus [Sun 2015]
- 0.000027 mM for 2-(2'-fluorobiphenyl-4-yl)-6-(methylsulfonyl)-1H-benzimidazole (pH not specified in the publication, temperature not specified in the publication); Homo sapiens [Powell 2010]
- 0.000027 mM for 3-(5-methyl-1,3,4-oxadiazol-2-yl)-6-[3-[2-(trifluoromethyl)phenoxy]azetidin-1-yl]pyridazine (rat liver microsomal enzyme assay, pH not specified in the publication, temperature not specified in the publication); Rattus norvegicus [Isabel 2011]
- 0.000027 mM for 3-[2-(4-methoxyphenyl)-3-oxo-6-[[3-(trifluoromethyl)benzyl]amino]pyrido[2,3-b]pyrazin-4(3H)-yl]propanamide; Rattus norvegicus [Koltun 2009a]
- 0.000028 mM for 3-[3-(2-bromo-5-fluorophenoxy)azetidin-1-yl]-6-(5-methyl-1,3,4-oxadiazol-2-yl)pyridazine (rat liver microsomal enzyme assay, pH not specified in the publication, temperature not specified in the publication); Rattus norvegicus [Isabel 2011]
- 0.000028 mM for 3-[4-(2-chlorophenoxy)piperidin-1-yl]-6-pyridin-3-ylpyridazine (pH 7.5); Homo sapiens [Liu 2007]
- 0.000028 mM for N-(2-hydroxy-2-pyridin-3-ylethyl)-6-[4-[(2-methylphenyl)carbonyl]piperidin-1-yl]pyridazine-3-carboxamide; Homo sapiens [Uto 2010]
- 0.000029 mM for 2-[4-[2-(trifluoromethyl)phenoxy]piperidin-1-yl][1,3]thiazolo[4,5-d]pyrimidin-7(6H)-one (pH and temperature not specified in the publication); Homo sapiens [Ramtohul 2011]
- 0.000029 mM for 3-[6-[(3,4-dichlorobenzyl)amino]-2-(4-methoxyphenyl)-3-oxopyrido[2,3-b]pyrazin-4(3H)-yl]propanamide; Rattus norvegicus [Koltun 2009a]
- 0.00003 mM for 2-(1-(1-(4-fluorophenyl)ethyl)-5-oxo-1H-1,2,4-triazol-4(5H)-yl)-4-methyl-N-(pyridin-2-ylmethyl)thiazole-5-carboxamide (pH and temperature not specified in the publication); Mus musculus [Sun 2015]
- 0.00003 mM for 2-(3'-fluorobiphenyl-4-yl)-6-(methylsulfonyl)-1H-benzimidazole (pH not specified in the publication, temperature not specified in the publication); Homo sapiens [Powell 2010]
- 0.00003 mM for 3-chloro-N-[2-[4-(2-chlorophenoxy)piperidin-1-yl]-2-oxoethyl]pyrazin-2-amine; Homo sapiens [Zhao 2007]
- 0.00003 mM for 4-(2-bromophenoxy)-N-[3-(methylcarbamoyl)phenyl]piperidine-1-carboxamide; Homo sapiens [Xin 2008]
- 0.000031 mM for 6-fluoro-1-[1-[6-(5-methyl-1,3-thiazol-2-yl)pyridazin-3-yl]piperidin-4-yl]-2,3-dihydro-1H-indole (pH and temperature not specified in the publication); Rattus norvegicus [Yang 2014]
- 0.000032 mM for 2-(1-(4-fluorobenzyl)-5-oxo-1H-1,2,4-triazol-4(5H)-yl)-4-methyl-N-((2-methylthiazol-5-yl)methyl)thiazole-5-carboxamide (pH and temperature not specified in the publication); Homo sapiens [Sun 2015]
- 0.000032 mM for 3-[4-(2-chlorophenoxy)piperidin-1-yl]-6-(3,5-dimethyl-1H-pyrazol-1-yl)pyridazine (pH 7.5); Mus musculus [Liu 2007]
- 0.000032 mM for N-[3-(2-hydroxyethoxy)-4-methoxyphenyl]-5-[3-(trifluoromethyl)benzyl]-1,3-thiazole-2-carboxamide (in 100 mM sodium phosphate, pH 7.4, at 37°C); Homo sapiens [Uto 2009b]
- 0.000033 mM for N-[2-[3-(4-methoxyphenyl)-2-oxo-7-[[3-(trifluoromethyl)benzyl]amino]quinoxalin-1(2H)-yl]ethyl]acetamide; Homo sapiens [Koltun 2009c]
- 0.000034 mM for 1-[5-(1,3,4-oxadiazol-2-yl)-1,3-thiazol-2-yl]-4-[2-(trifluoromethyl)phenoxy]piperidine (rat liver microsomal enzyme assay, pH not specified in the publication, temperature not specified in the publication); Rattus norvegicus [Ramtohul 2010]
- 0.000034 mM for 7-[(3-chlorobenzyl)amino]-3-(4-methoxyphenyl)-1-(4-oxopentyl)pyrido[3,4-b]pyrazin-2(1H)-one; Homo sapiens [Koltun 2009a]
- 0.000034 mM for N-(2-hydroxy-2-pyridin-4-ylethyl)-6-[4-[(2-methylphenyl)carbonyl]piperidin-1-yl]pyridazine-3-carboxamide; Mus musculus [Uto 2010]
- 0.000034 mM for N-[2-[7-[[4-chloro-3-(trifluoromethyl)benzyl]amino]-3-(4-methoxyphenyl)-2-oxoquinoxalin-1(2H)-yl]ethyl]acetamide; Homo sapiens [Liu 2009]
- 0.000034 mM for N-[5-(3,4-difluorobenzyl)-1,3-thiazol-2-yl]-3-(2-hydroxyethoxy)-4-methoxybenzamide (in 100 mM sodium phosphate, pH 7.4, at 37°C); Homo sapiens [Uto 2009a]
- 0.000034 mM for N-[5-(3-fluorobenzyl)-1,3-thiazol-2-yl]-3-(2-hydroxyethoxy)-4-methoxybenzamide (in 100 mM sodium phosphate, pH 7.4, at 37°C); Homo sapiens [Uto 2009a]
- 0.000035 mM for 3-(5-benzyl-1,2,4-oxadiazol-3-yl)-6-(4-phenoxypiperidin-1-yl)pyridazine (pH 7.5); Homo sapiens [Liu 2007]
- 0.000035 mM for 3-([2-[4-(2-chloro-3,5-difluorophenoxy)piperidin-1-yl]-2-oxoethyl]amino)-N-methylpyrazine-2-carboxamide; Homo sapiens [Zhao 2007]
- 0.000035 mM for 5-[6-[4-(6-fluoro-2,3-dihydro-1H-indol-1-yl)piperidin-1-yl]pyridazin-3-yl]-N-methylpyridine-2-carboxamide (pH and temperature not specified in the publication); Rattus norvegicus [Yang 2014]
- 0.000035 mM for 6-chloro-1-[1-[6-(1-methyl-1H-pyrazol-4-yl)pyridazin-3-yl]piperidin-4-yl]-2,3-dihydro-1H-indole (pH and temperature not specified in the publication); Rattus norvegicus [Yang 2014]
- 0.000037 mM for 2-[(2-oxo-2-[4-[2-(trifluoromethyl)phenoxy]piperidin-1-yl]ethyl)amino]benzamide; Homo sapiens [Liu 2009]
- 0.000037 mM for 3-[4-(2-chloro-5-fluorophenoxy)piperidin-1-yl]-6-(5-methyl-1,3,4-oxadiazol-2-yl)pyridazine; Homo sapiens [Liu 2009]
- 0.000037 mM for 4-(2-chlorophenoxy)-N-[3-(methylcarbamoyl)phenyl]piperidine-1-carboxamide; Homo sapiens [Xin 2008]
- 0.000037 mM for 6-fluoro-1-[1-[6-(1-methyl-1H-pyrazol-4-yl)pyridazin-3-yl]piperidin-4-yl]-2,3-dihydro-1H-indole (pH and temperature not specified in the publication); Rattus norvegicus [Yang 2014]
- 0.000037 mM for N-(2-hydroxy-2-pyridin-3-ylethyl)-6-[4-[(2-methylphenyl)carbonyl]piperidin-1-yl]pyridazine-3-carboxamide; Mus musculus [Uto 2010]
- 0.000038 mM for (2S)-2-hydroxy-N-[2-[3-methyl-2-oxo-7-[[3-(trifluoromethyl)benzyl]amino]quinoxalin-1(2H)-yl]ethyl]propanamide; Rattus norvegicus [Koltun 2009c]
- 0.000038 mM for 2-[4-[2-(trifluoromethyl)phenoxy]piperidin-1-yl]-9H-purin-8-ol (pH and temperature not specified in the publication); Rattus norvegicus [Ramtohul 2011]
- 0.000038 mM for 3-([2-[4-(2,5-dichlorophenoxy)piperidin-1-yl]-2-oxoethyl]amino)-N-methylpyrazine-2-carboxamide; Homo sapiens [Zhao 2007]
- 0.000038 mM for 6-fluoro-1-[1-[6-(1-methyl-1H-pyrazol-4-yl)pyridazin-3-yl]piperidin-4-yl]-1H-indazole (pH and temperature not specified in the publication); Rattus norvegicus [Yang 2014]
- 0.000039 mM for 1-[5-(5-methyl-1,2,4-oxadiazol-3-yl)-1,3-thiazol-2-yl]-4-[2-(trifluoromethyl)phenoxy]piperidine (HepG2 whole cell assay, pH not specified in the publication, temperature not specified in the publication); Homo sapiens [Ramtohul 2010]
- 0.000039 mM for 2-(1-(4-fluorobenzyl)-5-oxo-1H-1,2,4-triazol-4(5H)-yl)-4-methyl-N-(oxazol-4-ylmethyl)thiazole-5-carboxamide (pH and temperature not specified in the publication); Homo sapiens [Sun 2015]
- 0.000039 mM for 3-([2-[4-(2-chlorophenoxy)piperidin-1-yl]-2-oxoethyl]amino)-N-ethylpyrazine-2-carboxamide; Homo sapiens [Zhao 2007]
- 0.000039 mM for 6-[4-(2-bromo-5-fluorophenoxy)piperidin-1-yl]-9H-purine (IC50 less than 0.000039 mM, pH and temperature not specified in the publication); Homo sapiens [Ramtohul 2011]
- 0.000039 mM for 8-[4-[2-(trifluoromethyl)phenoxy]piperidin-1-yl]-9H-purin-6-amine (pH and temperature not specified in the publication); Rattus norvegicus [Ramtohul 2011]
- 0.000039 mM for methyl 3-([2-[4-(2-chlorophenoxy)piperidin-1-yl]-2-oxoethyl]amino)pyrazine-2-carboxylate; Homo sapiens [Zhao 2007]
- 0.00004 mM for 3-(5-benzyl-1,2,4-oxadiazol-3-yl)-6-(4-phenoxypiperidin-1-yl)pyridazine (pH 7.5); Mus musculus [Liu 2007]
- 0.00004 mM for 3-[3-(2-bromo-4-fluorophenoxy)azetidin-1-yl]-6-(5-methyl-1,3,4-oxadiazol-2-yl)pyridazine (HepG2 whole cell assay, pH not specified in the publication, temperature not specified in the publication); Homo sapiens [Isabel 2011]
- 0.00004 mM for 7-[(3-chlorobenzyl)amino]-3-(4-methylphenyl)-1-(4-oxopentyl)pyrido[3,4-b]pyrazin-2(1H)-one; Homo sapiens [Koltun 2009a]
- 0.000041 mM for 2-[4-[2-(trifluoromethyl)phenoxy]piperidin-1-yl]-1,3-thiazole-5-sulfonamide (rat liver microsomal enzyme assay, pH not specified in the publication, temperature not specified in the publication); Rattus norvegicus [Ramtohul 2010]
- 0.000041 mM for 3-(5-benzyl-1,3,4-oxadiazol-2-yl)-6-[4-(2-chlorophenoxy)piperidin-1-yl]pyridazine (pH 7.5); Homo sapiens [Liu 2007]
- 0.000042 mM for 2-(biphenyl-4-yl)-7-(methylsulfonyl)imidazo[1,2-a]pyridine (pH not specified in the publication, temperature not specified in the publication); Rattus norvegicus [Powell 2010]
- 0.000044 mM for N-(2-hydroxy-2-thiophen-2-ylethyl)-6-[4-[(2-methylphenyl)carbonyl]piperidin-1-yl]pyridazine-3-carboxamide; Homo sapiens [Uto 2010]
- 0.000044 mM for N-[2-[3,5-bis(trifluoromethyl)benzyl]-1,3-thiazol-5-yl]-3-(2-hydroxyethoxy)-4-methoxybenzamide (in 100 mM sodium phosphate, pH 7.4, at 37°C); Mus musculus [Uto 2009b]
- 0.000046 mM for 4-methyl-2-(5-oxo-1-(4-(trifluoromethyl)benzyl)-1H-1,2,4-triazol-4(5H)-yl)-N-(pyridin-3-ylmethyl)thiazole-5-carboxamide (pH and temperature not specified in the publication); Homo sapiens [Sun 2015]
- 0.000046 mM for N-((1H-pyrazol-3-yl)methyl)-2-(1-(4-fluorobenzyl)-5-oxo-1H-1,2,4-triazol-4(5H)-yl)-4-methylthiazole-5-carboxamide (pH and temperature not specified in the publication); Mus musculus [Sun 2015]
- 0.000047 mM for 5-[4-(2-bromo-5-fluorophenoxy)piperidin-1-yl]-1H-imidazo[4,5-b]pyrazine (pH and temperature not specified in the publication); Homo sapiens [Ramtohul 2011]
- 0.000047 mM for N-(2-[6-[(3-chloro-4-fluorobenzyl)amino]-2-(4-methoxyphenyl)-3-oxopyrido[2,3-b]pyrazin-4(3H)-yl]ethyl)acetamide; Homo sapiens [Koltun 2009a]
- 0.000047 mM for N-[2-[2-(4-methoxyphenyl)-3-oxo-6-[[3-(trifluoromethyl)benzyl]amino]pyrido[2,3-b]pyrazin-4(3H)-yl]ethyl]acetamide; Homo sapiens [Koltun 2009a]
- 0.000048 mM for 6-[4-[2-(trifluoromethyl)phenoxy]piperidin-1-yl]-9H-purine (pH and temperature not specified in the publication); Homo sapiens [Ramtohul 2011]
- 0.000049 mM for N-[3-(2-hydroxyethoxy)-4-methoxyphenyl]-5-[3-(trifluoromethyl)benzyl]-1,3-thiazole-2-carboxamide (in 100 mM sodium phosphate, pH 7.4, at 37°C); Mus musculus [Uto 2009b]
- 0.00005 mM for (5-[6-[3-(2-bromophenoxy)azetidin-1-yl]pyridazin-3-yl]-1,3,4-oxadiazol-2-yl)methanol (HepG2 whole cell assay, pH not specified in the publication, temperature not specified in the publication); Homo sapiens [Isabel 2011]
- 0.00005 mM for N-[2-[7-[[4-chloro-3-(trifluoromethyl)benzyl]amino]-3-(4-methoxyphenyl)-2-oxoquinoxalin-1(2H)-yl]ethyl]acetamide; Homo sapiens [Koltun 2009a]

Enzyme: EC 1.14.19.1: stearoyl-CoA 9-desaturase.

References:
[Zhao 2007] Zhao, H.; Serby, M.D.; Smith, H.T.; Cao, N.; Suhar, T.S.; Surowy, T.K.; Camp, H.S.; Collins, C.A.; Sham, H.L.; Liu, G. Discovery of 1-(4-phenoxypiperidin-1-yl)-2-arylaminoethanone stearoyl-CoA desaturase 1 inhibitors (2007), Bioorg. Med. Chem. Lett., 17, 3388-3391.
[Xin 2008] Xin, Z.; Zhao, H.; Serby, M.D.; Liu, B.; Liu, M.; Szczepankiewicz, B.G.; Nelson, L.T.; Smith, H.T.; Suhar, T.S.; Janis, R.S.; Cao, N.; Camp, H.S.; Collins, C.A.; Sham, H.L.; Surowy, T.K.; Liu, G. Discovery of piperidine-aryl urea-based stearoyl-CoA desaturase 1 inhibitors (2008), Bioorg. Med. Chem. Lett., 18, 4298-4302.
[Liu 2007] Liu, G.; Lynch, J.K.; Freeman, J.; Liu, B.; Xin, Z.; Zhao, H.; Serby, M.D.; Kym, P.R.; Suhar, T.S.; Smith, H.T.; Cao, N.; Yang, R.; Janis, R.S.; Krauser, J.A.; Cepa, S.P.; Beno, D.W.; Sham, H.L.; Collins, C.A.; Surowy, T.K.; Camp, H.S. Discovery of potent, selective, orally bioavailable stearoyl-CoA desaturase 1 inhibitors (2007), J. Med. Chem., 50, 3086-3100.
[Koltun 2009a] Koltun, D.O.; Parkhill, E.Q.; Vasilevich, N.I.; Glushkov, A.I.; Zilbershtein, T.M.; Ivanov, A.V.; Cole, A.G.; Henderson, I.; Zautke, N.A.; Brunn, S.A.; Mollova, N.; Leung, K.; Chisholm, J.W.; Zablocki, J. Novel, potent, selective, and metabolically stable stearoyl-CoA desaturase (SCD) inhibitors (2009), Bioorg. Med. Chem. Lett., 19, 2048-2052.
[Koltun 2009c] Koltun, D.O.; Zilbershtein, T.M.; Migulin, V.A.; Vasilevich, N.I.; Parkhill, E.Q.; Glushkov, A.I.; McGregor, M.J.; Brunn, S.A.; Chu, N.; Hao, J.; Mollova, N.; Leung, K.; Chisholm, J.W.; Zablocki, J. Potent, orally bioavailable, liver-selective stearoyl-CoA desaturase (SCD) inhibitors (2009), Bioorg. Med. Chem. Lett., 19, 4070-4074.
[Uto 2009a] Uto, Y.; Ogata, T.; Harada, J.; Kiyotsuka, Y.; Ueno, Y.; Miyazawa, Y.; Kurata, H.; Deguchi, T.; Watanabe, N.; Takagi, T.; Wakimoto, S.; Okuyama, R.; Abe, M.; Kurikawa, N.; Kawamura, S.; Yamato, M.; Osumi, J. Novel and potent inhibitors of stearoyl-CoA desaturase-1. Part I: Discovery of 3-(2-hydroxyethoxy)-4-methoxy-N-[5-(3-trifluoromethylbenzyl)thiazol-2-yl]benzamide (2009), Bioorg. Med. Chem. Lett., 19, 4151-4158.
[Uto 2009b] Uto, Y.; Ogata, T.; Kiyotsuka, Y.; Miyazawa, Y.; Ueno, Y.; Kurata, H.; Deguchi, T.; Yamada, M.; Watanabe, N.; Takagi, T.; Wakimoto, S.; Okuyama, R.; Konishi, M.; Kurikawa, N.; Kono, K.; Osumi, J. Novel and potent inhibitors of stearoyl-CoA desaturase-1. Part II: Identification of 4-ethylamino-3-(2-hydroxyethoxy)-N-[5-(3-trifluoromethylbenzyl)thiazol-2-yl]benzamide and its biological evaluation (2009), Bioorg. Med. Chem. Lett., 19, 4159-4166.
[Uto 2010] Uto, Y.; Ogata, T.; Kiyotsuka, Y.; Ueno, Y.; Miyazawa, Y.; Kurata, H.; Deguchi, T.; Watanabe, N.; Konishi, M.; Okuyama, R.; Kurikawa, N.; Takagi, T.; Wakimoto, S.; Ohsumi, J. Novel benzoylpiperidine-based stearoyl-CoA desaturase-1 inhibitors: Identification of 6-[4-(2-methylbenzoyl)piperidin-1-yl]pyridazine-3-carboxylic acid (2-hydroxy-2-pyridin-3-ylethyl)amide and its plasma triglyceride-lowering effects in Zucker fatty rats (2010), Bioorg. Med. Chem. Lett., 20, 341-345.
[Liu 2009] Liu, G. Stearoyl-CoA desaturase inhibitors: update on patented compounds (2009), Expert Opin. Ther. Pat., 19, 1169-1191.
[Ramtohul 2010] Ramtohul, Y.K.; Black, C.; Chan, C.C.; Crane, S.; Guay, J.; Guiral, S.; Huang, Z.; Oballa, R.; Xu, L.J.; Zhang, L.; Li, C.S. SAR and optimization of thiazole analogs as potent stearoyl-CoA desaturase inhibitors (2010), Bioorg. Med. Chem. Lett., 20, 1593-1597.
[Powell 2010] Powell, D.A.; Ramtohul, Y.; Lebrun, M.E.; Oballa, R.; Bhat, S.; Falgueyret, J.P.; Guiral, S.; Huang, Z.; Skorey, K.; Tawa, P.; Zhang, L. 2-Aryl benzimidazoles: human SCD1-specific stearoyl coenzyme-A desaturase inhibitors (2010), Bioorg. Med. Chem. Lett., 20, 6366-6369.
[Isabel 2011] Isabel, E.; Powell, D.A.; Black, W.C.; Chan, C.C.; Crane, S.; Gordon, R.; Guay, J.; Guiral, S.; Huang, Z.; Robichaud, J.; Skorey, K.; Tawa, P.; Xu, L.; Zhang, L.; Oballa, R. Biological activity and preclinical efficacy of azetidinyl pyridazines as potent systemically-distributed stearoyl-CoA desaturase inhibitors (2011), Bioorg. Med. Chem. Lett., 21, 479-483.
[Ramtohul 2011] Ramtohul, Y.K.; Powell, D.; Leclerc, J.P.; Leger, S.; Oballa, R.; Black, C.; Isabel, E.; Li, C.S.; Crane, S.; Robichaud, J.; Guay, J.; Guiral, S.; Zhang, L.; Huang, Z. Bicyclic heteroaryl inhibitors of stearoyl-CoA desaturase: from systemic to liver-targeting inhibitors (2011), Bioorg. Med. Chem. Lett., 21, 5692-5696.
[Yang 2014] Yang, S.M.; Tang, Y.; Rano, T.; Lu, H.; Kuo, G.H.; Gaul, M.D.; Li, Y.; Ho, G.; Lang, W.; Conway, J.G.; Liang, Y.; Lenhard, J.M.; Demarest, K.T.; Murray, W.V. 4-Bicyclic heteroaryl-piperidine derivatives as potent, orally bioavailable stearoyl-CoA desaturase-1 (SCD1) inhibitors: Part 2. Pyridazine-based analogs (2014), Bioorg. Med. Chem. Lett., 24, 1437-1441.
[Sun 2015] Sun, S.; Zhang, Z.; Pokrovskaia, N.; Chowdhury, S.; Jia, Q.; Chang, E.; Khakh, K.; Kwan, R.; McLaren, D.G.; Radomski, C.C.; Ratkay, L.G.; Fu, J.; Dales, N.A.; Winther, M.D. Discovery of triazolone derivatives as novel, potent stearoyl-CoA desaturase-1 (SCD1) inhibitors (2015), Bioorg. Med. Chem., 23, 455-465 .